LBX2: pathway-derived functional interactions
Reactome functional interaction network. Organism: Homo sapiens.

LBX2 is acted on by [expression control] HNF4A, HNF4G.